nfsB
Escherichia coli K-12 MG1655, RegulonDB 14.5

Location: 604771-605424, reverse strand
Promoter sequences: the transcription start is the capital letter

Genes in order:
1. nfsB (b0578): NAD(P)H-dependent nitroreductase NfsB

Transcription units:
- nfsB, from promoter nfsBp (sigma70), start -29 from nfsB, sequence gaaatctatagcgcatttttctcgcttaccatttctcgttgaaccttgtaatctgctggcAcgcaaaattactttcacatg; activated by SoxS, Rob, MarA. Weak evidence.
